Organism: Rattus norvegicus
Source: miRTarBase
Content: experimentally tested microRNA to target interactions; genes are those of the organism named

Repressed targets with strong evidence (2):
- Zeb2 (zinc finger E-box binding homeobox 2): qRT-PCR, Luciferase reporter assay, Western blot (site GCAUUCAUUUAAUUUUAGGUCAAA); qRT-PCR, Luciferase reporter assay, Western blot, Other; PMID 20393144, 20488955
- Fabp3 (fatty acid binding protein 3): Luciferase reporter assay, qRT-PCR, Western blot; PMID 27780314

microRNA: rno-miR-192-5p
